MNXR197481: cyanidin 3-O-glucoside 5-O-glucosyltransferase (p-hydroxybenzoate-glucose)

Reaction: cyanidin 3,7-di-O-beta-D-glucoside + 4-hydroxybenzoate = cyanidin 3-O-beta-D-glucoside + 1-O-(4-hydroxybenzoyl)-beta-D-glucose
Mass and charge balanced.
Compounds:
- cyanidin 3,7-di-O-beta-D-glucoside (MNXM1370764; chebi:71513), C27H30O16, charge 0, SMILES [O-]C1=CC(O[C@@H]2O[C@H](CO)[C@@H](O)[C@H](O)[C@H]2O)=CC2=[O+]C(C3=CC(O)=C(O)C=C3)=C(O[C@@H]3O[C@H](CO)[C@@H](O)[C@H](O)[C@H]3O)C=C12
- 4-hydroxybenzoate (MNXM164; chebi:17879), C7H5O3, charge -1, SMILES O=C([O-])C1=CC=C(O)C=C1
- cyanidin 3-O-beta-D-glucoside (MNXM1371015; chebi:77857), C21H19O11, charge -1, SMILES [O-]C1=CC2=[O+]C(C3=CC(O)=C(O)C=C3)=C(O[C@@H]3O[C@H](CO)[C@@H](O)[C@H](O)[C@H]3O)C=C2C([O-])=C1
- 1-O-(4-hydroxybenzoyl)-beta-D-glucose (MNXM146047; chebi:145301), C13H16O8, charge 0, SMILES O=C(O[C@@H]1O[C@H](CO)[C@@H](O)[C@H](O)[C@H]1O)C1=CC=C(O)C=C1
EC numbers: 2.4.1.300 (cyanidin 3-O-glucoside 7-O-glucosyltransferase (acyl-glucose))

The same reaction in each source database:
- MetaCyc RXN-14434 (cyanidin 3-O-glucoside 5-O-glucosyltransferase (p-hydroxybenzoate-glucose)): cyanidin-3-O-beta-D-glucoside + 1-O-4-hydroxybenzoyl-beta-D-glucose => cyanidin 3,7-di-O-beta-D-glucoside + 4-hydroxybenzoate
